Curated chemical-gene interactions, Comparative Toxicogenomics Database
Organism: Homo sapiens

Interactions in context:
- the compound binds to and results in decreased activity of CYSLTR1 protein (PMID 9934474)
- [the compound binds to and results in decreased activity of CYSLTR1 protein] which results in decreased abundance of Calcium (PMID 9934474)

Compound: CP 265298 (MeSH C118020)
